NOLC1: pathway-derived functional interactions
Reactome functional interaction network. Organism: Homo sapiens.

- NOLC1 is acted on by [expression control] MYC.
- NOLC1 is functionally linked, without direction, to [shared input] ACTN1, ACTN3, CAPN1, ITGB1, JAK2, VCL.